Model linking trans-splicing to nutrient dependent translational control of maternal mRNA
Trans-splicing in metazoans: A link to translational control?. Gemma Danks, et al. Worm. 2015 Jul-Sep;4(3):e1046030. PMC4588222, F2

Model linking trans-splicing to nutrient dependent translational control of maternal mRNA. Growth is characterized by an increase in the production of the protein synthesis machinery (via the translation of TOP mRNAs) and is limited by resource availability. The mTOR pathway mediates the response to nutrient levels by controlling the translation of TOP mRNAs. Egg number in O. dioica is dependent on nutrient levels and the majority of maternal mRNAs and TOP mRNAs are trans-spliced. We propose a model whereby the spliced-leader fulfills the function of the TOP motif and allows the translational control of trans-spliced mRNAs. This allows the animal to adjust reproductive output, and therefore population level, in accordance with dynamic resource levels (including algal blooms) in its environment. Control at the translational level allows a more rapid response to changes in nutrient levels compared to transcriptional control, and this may be of particular importance for organisms with short life cycles.
